Reaction: H2O + t-Butyloxycarbonyl-Glu(O-benzyl ester)-Ala-Arg-7-Amino-4-methylcoumarin <-> 7-Amino-4-methylcoumarin + t-Butyloxycarbonyl-Glu(O-benzyl ester)-Ala-Arg (SABIO-RK)

Homo sapiens: coagulation factor XIa (EC 3.4.21.27), F11 (P03951), SERPINA5 (Q9N2I2). Source: Bovine plasma protein C inhibitor with structural and functional homologous properties to human plasma protein C inhibitor (PMID 2160449).
  t-Butyloxycarbonyl-Glu(O-benzyl ester)-Ala-Arg-7-Amino-4-methylcoumarin + H2O => t-Butyloxycarbonyl-Glu(O-benzyl ester)-Ala-Arg + 7-Amino-4-methylcoumarin; tissue plasma; inhibited by Protein C inhibitor; rate law Inhibition; pH 8, 37 °C; concentration(unknown compound) 2e-08 M, concentration(Protein C inhibitor) 1e-08 to 5e-07 M, Ki(Protein C inhibitor) 1.3e-08 M, concentration(t-Butyloxycarbonyl-Glu(O-benzyl ester)-Ala-Arg-7-Amino-4-methylcoumarin) 0.0001 M